Type: synthetic organic

Targets:
Janus kinase 1 [JAK1] (inhibitor, inhibition; pIC50 9.4; human)
Janus kinase 2 [JAK2] (inhibitor, inhibition; pIC50 8.1; human)
Janus kinase 3 [JAK3] (inhibitor, inhibition; pIC50 7.0; human)
tyrosine kinase 2 [TYK2] (inhibitor, inhibition; pIC50 8.1; human)

Ligand: lorpucitinib